Caption: Hypothesized regulation of the different routes of Ca2+ influx and/or release from stores by NTs, and its effects on intracellular Ca2+ levels. (A) CA1 pyramidal neuron at rest (left). Intracellular calcium concentration is represented following the standard convention utilized to display data from imaging experiments using Ca2+-sensitive fluorescent dyes (blue to red, low to high Ca2+ levels, respectively). The diagram to the right is an expanded view of an excitatory synapse on a dendritic spine framed by a box in the apical dendrite at left. (B) Pre-synaptic release of excitatory neurotransmitter from afferent fibers depolarizes the post-synaptic membrane, eliciting Ca2+ elevations by influx through voltage-dependent Ca2+ channels and NMDA receptors. Activation of metabotropic glutamate receptors also contributes to Ca2+ rises by release from IP3-sensitive intracellular stores. Ca2+-induced Ca2+ release from ryanodine stores further amplifies dendritic Ca2+ elevations. (C) Our model proposes that, in addition to evoke Ca2+ changes by itself, BDNF enhances dendritic Ca2+ elevations through other routes evoked by synaptic activity. BDNF binding induces autophosphorylation of TrkB receptors, and subsequent activation of the PLC-γ/IP3signaling pathway, leading to Ca2+ release from intracellular stores. Activated TrkB receptors also trigger tyrosine phosphorylation of voltage-dependent Ca2+ channels and NMDA receptors, enhancing Ca2+ influx into spines and dendrites.
Paper: Modulation of neuronal calcium signaling by neurotrophic factors. Mary Eve McCutchen, et al. Int J Dev Neurosci. ;20(3-5):199-207. PMC2806852, F1
Pathway figure: Hypothesized regulation of the different routes of Ca2+ influx and/or release from stores by NTs, and its effects on intracellular Ca2+ levels
